(9Z,12Z,15Z,18Z)-Tetracosatetraenoyl-CoA (cpd14892) in ModelSEED biochemistry

formula C45H70N7O17P3S, charge -4, mass 1106.0; SMILES CCCCC/C=C\C/C=C\C/C=C\C/C=C\CCCCCCCC(=O)SCCNC(=O)CCNC(=O)[C@H](O)C(C)(C)COP(=O)([O-])OP(=O)([O-])OC[C@H]1O[C@@H](n2cnc3c(N)ncnc32)[C@H](O)[C@@H]1OP(=O)([O-])[O-]; InChIKey OKOXEYTYHDPTEW-GJYKHRJNSA-J

Synonyms: (9Z,12Z,15Z,18Z)-tetracosa-9,12,15,18-tetraenoyl-CoA; (9Z,12Z,15Z,18Z)-tetracosatetraenoyl-coenzyme A(4-); 3'-phosphonatoadenosine 5'-{3-[(3R)-3-hydroxy-2,2-dimethyl-4-oxo-4-({3-[(2-{[(9Z,12Z,15Z,18Z)-tetracosa-9,12,15,18-tetraenoyl]sulfanyl}ethyl)amino]-3-oxopropyl}amino)butyl] diphosphate}

KEGG C16171; MetaCyc CPD-17328; ChEBI 74087; BiGG tettet6coa

Formed in:
- NADPH + H+ + (2E,9Z,12Z,15Z,18Z)-tetracosa-2,9,12,15,18-pentaenoyl-CoA => NADP + (9Z,12Z,15Z,18Z)-Tetracosatetraenoyl-CoA (rxn48250)
Consumed in:
- O2 + 2 H+ + (9Z,12Z,15Z,18Z)-Tetracosatetraenoyl-CoA + 2 FERROCYTOCHROME-B5 <=> 2 H2O + (6Z,9Z,12Z,15Z,18Z)-Tetracosapentaenoyl-CoA + 2 FERRICYTOCHROME-B5 (rxn42505, EC 1.14.19.3)
- H+ + Malonyl-CoA + (9Z,12Z,15Z,18Z)-Tetracosatetraenoyl-CoA <=> CoA + CO2 + 3-oxo-(11Z,14Z,17Z,20Z)-hexacosatetraenoyl-CoA (rxn50962)
- O2 + 2 H+ + (9Z,12Z,15Z,18Z)-Tetracosatetraenoyl-CoA + Donor-H2 <=> 2 H2O + (6Z,9Z,12Z,15Z,18Z)-Tetracosapentaenoyl-CoA + Sulfur-Acceptors (rxn51048)